Curated chemical-gene interactions, Comparative Toxicogenomics Database
Organism: Rattus norvegicus

Interactions in context:
- the compound binds to and results in decreased activity of EDNRA protein (PMID 15754391)
- the compound binds to and results in decreased activity of EDNRB protein (PMID 15754391)

Compound: LU 224332 (MeSH C113044)
